Molecular regulation of autophagy and the link with apoptosis
The Sodium Pump α1 Subunit as a Potential Target to Combat Apoptosis-Resistant Glioblastomas. Florence Lefranc, et al. Neoplasia. 2008 Mar;10(3):198-206. PMC2259449, F2

The molecular regulation of autophagy and the link with apoptosis. In the presence of growth factors, growth factor receptor signaling activates cascades to the mTOR, resulting in the inhibition of autophagy or type II programmed cell death (PCD; right-hand side of the figure). In contrast, inactivation of mTOR can induce both apoptosis and autophagy. The left-hand side of the figure represents a simplified version of the two main signaling pathways of apoptosis. The intrinsic pathway includes the mitochondria. The extrinsic cell death pathway is mediated by death receptors (DR). After formation of the DR/death-inducing signaling complex (DISC) and recruitment of caspases, downstream signaling pathways lead to apoptosis.
